A KEGG ortholog group

Functional classification:
KEGG Orthology (KO) > Brite Hierarchies > Protein families: metabolism > Protein phosphatases and associated proteins
KEGG Orthology (KO) > Brite Hierarchies > Protein families: genetic information processing > DNA repair and recombination proteins
Protein phosphatases and associated proteins > Protein serine/threonine phosphatases > Phosphoprotein phosphatases (PPPs) > Protein phosphatase-4 > Regulatory subunits
DNA repair and recombination proteins > Eukaryotic type > DSBR (double strand breaks repair) > HR (homologous recombination) > Protein phosphatase 4

This ortholog is serine/threonine-protein phosphatase 4 regulatory subunit 2.
KEGG ortholog K15425
Symbol: PPP4R2

Genes in model organisms:
Homo sapiens (human): PPP4R2
Mus musculus (house mouse): Ppp4r2
Drosophila melanogaster (fruit fly): PPP4R2r
Caenorhabditis elegans (nematode): ppfr-2
Arabidopsis thaliana (thale cress): AT5G17070
Rattus norvegicus (rat): Ppp4r2
Danio rerio (zebrafish): ppp4r2b, ppp4r2a
Oryza sativa japonica (Japanese rice): 4340824

Cross-references:
GO: 0030362

References:
Gingras AC et al. A novel, evolutionarily conserved protein phosphatase complex involved in cisplatin sensitivity. Mol Cell Proteomics 4:1725-40 (2005) PMID:16085932
Lee DH et al. A PP4 phosphatase complex dephosphorylates RPA2 to facilitate DNA repair via homologous recombination. Nat Struct Mol Biol 17:365-72 (2010) PMID:20154705
